EC 4.2.3.20: (R)-limonene synthase (BRENDA)
Reaction: geranyl diphosphate = (R)-limonene + diphosphate
Class: Lyases > Carbon-oxygen lyases > Acting on phosphates
Synonyms: (+)-limonene synthase, (R)-limonene synthase, CitMTSE1, CitMTSE2, Cl(+)LIMS1, Cl(+)LIMS2, d-limonene synthase, D-limonene synthase 2, dLMS, LaLIMS, limonene synthase, LIMS
KEGG pathways: Biosynthesis of secondary metabolites; Monoterpenoid biosynthesis
MetaCyc pathways: (4S)-carvone biosynthesis; ipsdienol biosynthesis; monoterpene biosynthesis; oleoresin monoterpene volatiles biosynthesis

Bouwmeester, H.J.; Gershenzon, J.; Konings, M.C.J.M.; Croteau, R. Biosynthesis of the monoterpenes limonene and carvone in the fruit of caraway. I. Demonstration of enzyme activities and their changes with development (1998), Plant Physiol., 117, 901-912.
Organisms: Carum carvi
Reaction and mechanism: geranyl diphosphate = (R)-limonene + diphosphate (forms the first step of carvone biosynthesis in caraway)
Natural substrates and products: geranyl diphosphate -> (+)-(R)-limonene + diphosphate
Substrates and products: geranyl diphosphate -> (+)-(R)-limonene + diphosphate (product: high stereoselectivity, 98.4% of (+)-product)
Metals and ions: divalent metal ion required, probably Mn2+
Localisation: soluble
pH optimum: 7.5

Lucker, J.; El Tamer, M.K.; Schwab, W.; Verstappen, F.W.; van der Plas, L.H.; Bouwmeester, H.J.; Verhoeven, H.A. Monoterpene biosynthesis in lemon (Citrus limon). cDNA isolation and functional analysis of four monoterpene synthases (2000), Eur. J. Biochem., 269, 3160-3171.
Organisms: Citrus limon
Protein: Q8L5K1, Q8L5K3
Reaction and mechanism: geranyl diphosphate = (R)-limonene + diphosphate (requires a divalent metal ion (preferably Mn2+) for catalysis)
Natural substrates and products: geranyl diphosphate -> (+)-(R)-limonene + diphosphate
Substrates and products: geranyl diphosphate -> (+)-(R)-limonene + diphosphate (product: product is exclusively R-(+)-limonene)
Metals and ions: divalent metal ion required, probably Mn2+
Activators (+): Mn2+ (inhibition above 0.6 mM, activation below)
Inhibitors (-): geranyl diphosphate (substrate inhibition above 0.01 mM; substrate inhibition above 0.01 mM); K+ (maximum inhibition above 100 mM; maximum inhibition above 100 mM); Mn2+ (above 0.6 mM, activation below; above 0.6 mM, activation below)
KM: 0.0007 mM for geranyl diphosphate
Source tissue: fruit (peel of young developing fruit)
pH optimum: 7

Maruyama, T.; Ito, M.; Kiuchi, F.; Honda, G. Molecular cloning, functional expression and characterization of D-limonene synthase from Schizonepeta tenuifolia (2001), Biol. Pharm. Bull., 24, 373-377.
Organisms: Nepeta tenuifolia
Protein: Q9FUW5
Natural substrates and products: geranyl diphosphate -> (+)-(R)-limonene + diphosphate
Metals and ions: DDxxD motif, binding site for substrate-divalent metal cation complex
Subunits: x * 62000, SDS-PAGE, x * 64000, deduced from gene sequence
Molecular weight: 62000 Da (x * 62000, SDS-PAGE, x * 64000, deduced from gene sequence); 64000 Da (x * 62000, SDS-PAGE, x * 64000, deduced from gene sequence)
pH optimum: 7.6 (assay at)
Temperature optimum: 31 °C (assay at)

Maruyama, T.; Saeki, D.; Ito, M.; Honda, G. Molecular cloning, functional expression and characterization of D-limonene synthase from Agastache rugosa (2002), Biol. Pharm. Bull., 25, 661-665.
Organisms: Agastache rugosa
Protein: Q940E7
Metals and ions: DDxxD motif, binding site for substrate-divalent metal cation complex
Subunits: x * 60000, SDS-PAGE
Molecular weight: 60000 Da (x * 60000, SDS-PAGE)

El Tamer, M.K.; Lucker, J.; Bosch, D.; Verhoeven, H.A.; Verstappen, F.W.A.; Schwab, W.; van Tunen, A.J.; Voragen, A.G.J.; de Maagd, R.A.; Bouwmeester, H.J. Domain swapping of Citrus limon monoterpene synthases: impact on enzymatic activity and product specificity (2003), Arch. Biochem. Biophys., 411, 196-203.
Organisms: Citrus limon
Cloning: limonene cyclase enzyme Cl(+)LIMS2 produced exclusively (+)-limonene as the major product of the enzymatic catalysis. In a chimeric enzyme, substitution of ClgammaTS domain III and domain IV by their counterparts from Cl(+)LIMS2 changed product specificity to that of Cl(+)LIMS2, (+)-limonene being the major product formed
Names used: Cl(+)LIMS1

Ohara, K.; Ujihara, T.; Endo, T.; Sato, F.; Yazaki, K. Limonene production in tobacco with Perilla limonene synthase cDNA (2003), J. Exp. Bot., 54, 2635-2642.
Organisms: Perilla frutescens
Localisation: plastid
Cloning: introduction of limonene synthase cDNA with three different sorting signals (to localize either in cytosol or the endoplasmic reticulum) in Nicotiana tabacum. Full-length and modified enzyme are subcloned in a binary vector under the El2 promoter, which is a strong constitutive promoter, to yield pBin-FullLC1, pBin-DEltaLC1 and pBin.ERLC1 to plastidial, cytosolic and endoplasmic localization, respectively. These plasmids are introduced via Agrobacterium tumefaciens into tobacco. More than 10 transgenic tobacco plants for each construct, i.e. 15 plastid localization, 17 cytosol localization, 11 endoplasmic reticulum localization are established

Shimada, T.; Endo, T.; Fujii, H.; Hara, M.; Ueda, T.; Kita, M.; Omura, M. Molecular cloning and functional characterization of four monoterpene synthase genes from Citrus unshiu Marc (2004), Plant Sci., 166, 49-58.
Organisms: Citrus unshiu, Citrus unshiu Marc.
Protein: Marc. [Citrus unshiu, Citrus unshiu Marc.]
Substrates and products: geranyl diphosphate -> (4R)-limonene + diphosphate [Citrus unshiu, Citrus unshiu Marc.]
Metals and ions: Mg2+ (Mn2+ or Mg2+ required) [Citrus unshiu]; Mn2+ (Mn2+ or Mg2+ required) [Citrus unshiu]
Source tissue: flower (powerfully expressed at anthesis) [Citrus unshiu]
Subunits: 1 * 70000, recombinant GST fusion protein, SDS-PAGE [Citrus unshiu]
Molecular weight: 70000 Da (1 * 70000, recombinant GST fusion protein, SDS-PAGE) [Citrus unshiu]
Cloning: functional expression of four cDNA clones in Escherichia coli [Citrus unshiu]
Names used: CitMTSE1 [Citrus unshiu]; d-limonene synthase [Citrus unshiu]

Landmann, C.; Fink, B.; Festner, M.; Dregus, M.; Engel, K.H.; Schwab, W. Cloning and functional characterization of three terpene synthases from lavender (Lavandula angustifolia) (2007), Arch. Biochem. Biophys., 465, 417-429.
Organisms: Lavandula angustifolia
Protein: Q2XSC6
Natural substrates and products: geranyl diphosphate -> (+)-(4R)-limonene + diphosphate
Substrates and products: geranyl diphosphate -> (1R,5R)-(+)-alpha-pinene + diphosphate; geranyl diphosphate -> (1R,4S)-(+)-camphene + diphosphate; geranyl diphosphate -> alpha-phellandrene + diphosphate; geranyl diphosphate -> beta-myrcene + diphosphate; geranyl diphosphate -> terpinolene + diphosphate; geranyl diphosphate -> (R)-limonene + diphosphate (product: products are 39% (R)-limonene, 22% terpinolene, 16% (1R,5S)-camphene, 14% (1R,5R)-(+)-alpha-pinene, 8% betamyrcene and traces of alpha-phellandrene. Product pattern changes markedly to 46% limonene, 9% terpinolene, 23% alpha-pinene, 5% beta-myrcene and 4% alpha-phellandrene, when Mn2+ is supplied instead of Mg2+); no substrates: farnesyl diphosphate, geranylgeranyl diphosphate
Metals and ions: Mg2+; Mg2+ (or Mn2+, reuired. Optimum concentraion 50 mM); Mn2+ (the proportions of the products change significantly when Mn2+ is supplied instead of Mg2+); Mn2+ (or Mg2+, required. Optimum concentration 0.2 mM, 68% of the efficieny with Mg2+. Product pattern changes markedly to 46% limonene, 9% terpinolene, 23% alpha-pinene, 5% beta-myrcene and 4% alpha-phellandrene, when Mn2+ is supplied instead of Mg2+)
KM: 0.0474 mM for geranyl diphosphate (pH 7.0, 30°C); 0.0474 mM for geranyl diphosphate (LaLIMS_RR, truncated protein)
kcat: 0.012 s-1 for geranyl diphosphate (LaLIMS_RR, truncated protein)
kcat/KM: 0.255 mM-1 s-1 for geranyl diphosphate (pH 7.0, 30°C)
Source tissue: flower; leaf
Subunits: x * 70300, SDS-PAGE
Molecular weight: 70300 Da (x * 70300, SDS-PAGE)
pH optimum: 7; 7 (optimized assay, LaLIMS_RR, truncated protein); 7.5 (standard activity assay)
Temperature optimum: 23 °C (standard activity assay); 30 °C; 30 °C (optimized assay, LaLIMS_RR, truncated protein)
Cloning: expression in Escherichia coli; into the pGEM-T vector for sequencing and into the pGEX-T-1 vector for expression in Escherichia coli cells
Purification: using GST bind resin
Names used: (R)-limonene synthase; LaLIMS; limonene synthase; LIMS

Satomi, Y.; Ohara, K.; Yazaki, K.; Ito, M.; Honda, G.; Nishino, H. Production of the monoterpene limonene and modulation of apoptosis-related proteins in embryonic-mouse NIH 3T3 fibroblast cells by introduction of the limonene synthase gene isolated from Japanese catnip (Schizonepeta tenuifolia) (2009), Biotechnol. Appl. Biochem., 52, 185-190.
Organisms: Nepeta tenuifolia
Protein: Q9FUW5 (Q9FUW5: production of the monoterpene limonene and modulation of apoptosis-related proteins in embryonic-mouse NIH 3T3 fibroblast cells by introduction of the limonene synthase gene isolated from japanese catnip)
Natural substrates and products: geranyl diphosphate -> D-limonene + diphosphate (single step in plants; product: D-limonene shows cancer preventative and cancer therapeutic activities in vitro and in vivo, its modulates apoptosis-related genes and proteins in cultured cells)
Substrates and products: a concomitant increase in the level of apoptosis-related protein B-cell lymphoma protein 2 and decreases in the levels of Bcl-2 antagonist of cell death and phosphorylated c-Jun N-terminal kinase are observed in limonene-producing cells; limonene can be synthesized in animal cells using their own mevalonate pathway and limonene-producing cells may provide a new system for the elucidation of limonene function
Source tissue: cell culture
Cloning: expressed in NIH 3T3 cell; The cDNA of D-limonene synthase obtained from Japanese catnip, modified by deletion of the transit peptide sequence and addition of a new ATG initiation codon, is cloned. Establishment of transgenic mouse embryonic NIH 3T3 fibroblast cells that produce limonene by introducing the D-limonene synthase gene. Apoptosis is not observed in the limonene-producing cells.
Application: drug development (D-limonene is effective in cancer prevention in animal cancer models, some clinical applications have been performed)
Names used: d-limonene synthase; limonene synthase

Nishikawa, F.; Endo, T.; Shimada, T.; Fujii, H.; Shimizu, T.; Omura, M. Characterization of the 5 flanking region of the citrus D-limonene synthase gene, which shows a quantitatively preferential expression in peel (2009), J. Jpn. Soc. Hort. Sci., 78, 84-89.
Organisms: Citrus unshiu
Protein: CitMTSE2 (Q6F5H2)
Source tissue: peel
Names used: CitMTSE2; D-limonene synthase 2

Morehouse, B.R.; Kumar, R.P.; Matos, J.O.; Olsen, S.N.; Entova, S.; Oprian, D.D. Functional and structural characterization of a (+)-limonene synthase from Citrus sinensis (2017), Biochemistry, 56, 1706-1715 .
Organisms: Citrus sinensis
Protein: A0A1C9J6A7 (navel orange)
Natural substrates and products: geranyl diphosphate -> (R)-limonene + diphosphate
Metals and ions: Mg2+ (may replace Mn2+ but with much lower efficiency (maximum activity at 20 mM)); Mn2+ (required for activity, 0.4 mM used in assay conditions); not affected by K+ and Na+
Inhibitors (-): Mn2+ (the enzyme is strongly inhibited at concentrations of more than 1 mM)
KM: 0.0131 mM for geranyl diphosphate (at pH 8.0, temperature not specified in the publication)
kcat: 0.186 s-1 for geranyl diphosphate (at pH 8.0, temperature not specified in the publication)
Subunits: monomer (1 * 70000, SDS-PAGE); monomer (1 * 65700, calculated from amino acid sequence)
Molecular weight: 70000 Da (gel filtration)
Crystal structure: apoenzyme, sitting drop vapor diffusion method, using 12-16% (w/v) PEG 8000 as precipitant
Cloning: expressed in Escherichia coli BL21-CodonPlus(DE3)-RIL cells
Purification: Ni-Sepharose column chromatography
Names used: (+)-limonene synthase; (+)-LS

Kumar, R.P.; Morehouse, B.R.; Matos, J.O.; Malik, K.; Lin, H.; Krauss, I.J.; Oprian, D.D. Structural characterization of early Michaelis complexes in the reaction catalyzed by (+)-limonene synthase from Citrus sinensis using fluorinated substrate analogues (2017), Biochemistry, 56, 1716-1725 .
Organisms: Citrus sinensis
Natural substrates and products: geranyl diphosphate -> (R)-limonene + diphosphate
Substrates and products: 2-fluorogeranyl diphosphate -> ?; 2-fluoroneryl diphosphate -> ?
Inhibitors (-): 2-Fluorogeranyl diphosphate (competitive inhibitor); 2-fluoroneryl diphosphate (competitive inhibitor)
Ki: 0.0024 mM for 2-Fluorogeranyl diphosphate (pH and temperature not specified in the publication); 0.0395 mM for 2-fluoroneryl diphosphate (pH and temperature not specified in the publication)
kcat: 0.00024 s-1 for 2-fluoroneryl diphosphate (pH and temperature not specified in the publication); 0.00054 s-1 for 2-Fluorogeranyl diphosphate (pH and temperature not specified in the publication)
Crystal structure: in complex with 2-fluorogeranyl diphosphate or 2-fluoroneryl diphosphate, vapor diffusion method
Cloning: expressed in Escherichia coli BL21-CodonPlus(DE3)-RIL cells
Purification: Ni2+-affinity column chromatography
Names used: (+)-limonene synthase; (+)-LS

Rodriguez, A.; Peris, J.E.; Redondo, A.; Shimada, T.; Pena, L. Principal component analysis (PCA) of volatile terpene compounds dataset emitted by genetically modified sweet orange fruits and juices in which a D-limonene synthase was either up- or down-regulated vs. empty vector controls (2016), Data Brief, 9, 355-361 .
Organisms: Citrus sinensis
Protein: cultivars Navelina and Pineapple
Natural substrates and products: geranyl diphosphate -> (S)-limonene + diphosphate
Source tissue: fruit
Names used: d-limonene synthase

Rodriguez, A.; Peris, J.E.; Redondo, A.; Shimada, T.; Costell, E.; Carbonell, I.; Rojas, C.; Pena, L. Impact of D-limonene synthase up- or down-regulation on sweet orange fruit and juice odor perception (2017), Food Chem., 217, 139-150 .
Organisms: Citrus sinensis
Protein: cultivars AS3, AS5 and EV Navelina and AS11, S13 and EV Pineapple
Natural substrates and products: geranyl diphosphate -> (D)-limonene + diphosphate
Source tissue: fruit
Names used: d-limonene synthase

Turner, G.; Lange, B. Ultrastructure of grapefruit secretory cavities and immunocytochemical localization of (+)-limonene synthase (2015), Int. J. Plant Sci., 176, 643-661 .
Organisms: Citrus x paradisi
Protein: cultivar Duncan
Natural substrates and products: geranyl diphosphate -> (R)-limonene + diphosphate
Localisation: leucoplast
Source tissue: fruit; plant oil gland
Names used: (+)-limonene synthase

Rodriguez, A.; Kava, V.; Latorre-Garcia, L.; da Silva, G.J.; Pereira, R.G.; Glienke, C.; Ferreira-Maba, L.S.; Vicent, A.; Shimada, T.; Pena, L. Engineering D-limonene synthase down-regulation in orange fruit induces resistance against the fungus Phyllosticta citricarpa through enhanced accumulation of monoterpene alcohols and activation of defence (2018), Mol. Plant Pathol., 19, 2077-2093 .
Organisms: Citrus sinensis
Natural substrates and products: geranyl diphosphate -> (R)-limonene + diphosphate
Function: malfunction (enzyme down-regulation in orange fruit induces resistance against the fungus Phyllosticta citricarpa through enhanced accumulation of monoterpene alcohols and activation of defence)
Source tissue: fruit
Names used: d-limonene synthase; LS3

Rodriguez, A.; Shimada, T.; Cervera, M.; Redondo, A.; Alquezar, B.; Rodrigo, M.J.; Zacarias, L.; Palou, L.; Lopez, M.M.; Pena, L. Resistance to pathogens in terpene down-regulated orange fruits inversely correlates with the accumulation of D-limonene in peel oil glands (2015), Plant Signal. Behav., 10, e1028704 .
Organisms: Citrus sinensis
Protein: cultivar Navelina
Natural substrates and products: geranyl diphosphate -> (R)-limonene + diphosphate
Function: malfunction (Drastic down-regulation of D-limonene synthase gene expression in the peel of transgenic oranges leads to fruit resistance against Penicillium digitatum, Xanthomonas citri subsp. citri and other specialized pathogens)
Source tissue: peel; plant oil gland
Names used: d-limonene synthase

Jongedijk, E.; Cankar, K.; Ranzijn, J.; van der Krol, S.; Bouwmeester, H.; Beekwilder, J. Capturing of the monoterpene olefin limonene produced in Saccharomyces cerevisiae (2015), Yeast, 32, 159-171 .
Organisms: Citrus limon
Protein: Q8L5K3
Natural substrates and products: geranyl diphosphate -> (R)-limonene + diphosphate
Cloning: expressed in Saccharomyces cerevisiae strain AE9 K197G and Escherichia coli BL21 cells
Names used: (+)-limonene synthase